Vitamin B6 metabolism in Zymomonas mobilis
Subsystem of Zymomonas mobilis ZM4 (BioModels BIOMD0000001088), a genome-scale metabolic model of Zymomonas mobilis. It holds 9 reactions and 4 genes.
The model assigns no subsystems; reactions are grouped by the KEGG pathway of their KEGG reaction, so a group may be only a fragment of its pathway.

1. pyridoxine 5-phosphate synthase (R05838), EC 2.6.99.2
   1-Deoxy-D-xylulose 5-phosphate + 3-Amino-2-oxopropyl phosphate; 1-Amino-3-(phosphohydroxy)propan-2-one → 2 H2O;Water + Orthophosphate; Phosphate; Phosphoric acid; Orthophosphoric acid + 2 H+;Hydron + Pyridoxine phosphate; Pyridoxine 5-phosphate; Pyridoxine 5'-phosphate; Pyridoxol 5'-phosphate  (cytoplasm)
   Genes: Q5NLS8 [ZMO1708]
   KEGG R05838; MetaNetX MNXR109875

2. pyridoxamine 5'-phosphate oxidase (R01710), EC 1.4.3.5
   Ammonia; NH3 + Hydrogen peroxide; H2O2; Oxydol + Pyridoxal ⇌ H2O;Water + Oxygen; + Pyridoxamine; PM  (cytoplasm)
   Genes: Q9RNP3 [ZMO0851]
   KEGG R01710; MetaNetX MNXR103367

3. pyridoxamine 5'-phosphate oxidase (R00277), EC 1.4.3.5
   H2O;Water + Oxygen; + Pyridoxamine phosphate; Pyridoxamine 5-phosphate; Pyridoxamine 5'-phosphate → Ammonia; NH3 + Pyridoxal phosphate; Pyridoxal 5-phosphate; Pyridoxal 5'-phosphate; PLP + Hydrogen peroxide; H2O2; Oxydol  (cytoplasm)
   Genes: Q9RNP3 [ZMO0851]
   KEGG R00277; MetaNetX MNXR103355

4. pyridoxamine 5'-phosphate oxidase (R01711), EC 1.4.3.5
   Oxygen; + Pyridoxine; Pyridoxol ⇌ Hydrogen peroxide; H2O2; Oxydol + Pyridoxal  (cytoplasm)
   Genes: Q9RNP3 [ZMO0851]
   KEGG R01711; MetaNetX MNXR103363

5. threonine synthase (R05086), EC 4.2.3.1
   H2O;Water + O-Phospho-4-hydroxy-L-threonine; 4-(Phosphonooxy)-threonine; 4-(Phosphonooxy)-L-threonine → Orthophosphate; Phosphate; Phosphoric acid; Orthophosphoric acid + 4-Hydroxy-L-threonine; Hydroxythreonine  (cytoplasm)
   Genes: Q5NL95 [ZMO1891]
   KEGG R05086; MetaNetX MNXR95024

6. erythrose-4-phosphate dehydrogenase (R01825), EC 1.2.1.72
   H2O;Water + NAD+; NAD; Nicotinamide adenine dinucleotide; DPN; Diphosphopyridine nucleotide; Nadide; beta-NAD+ + D-Erythrose 4-phosphate ⇌ NADH; DPNH; Reduced nicotinamide adenine dinucleotide + 2 H+;Hydron + 4-Phospho-D-erythronate;4-Phosphoerythronate  (cytoplasm)
   KEGG R01825; MetaNetX MNXR97842

7. 4-phosphoerythronate dehydrogenase (R04210), EC 1.1.1.290
   NAD+; NAD; Nicotinamide adenine dinucleotide; DPN; Diphosphopyridine nucleotide; Nadide; beta-NAD+ + 4-Phospho-D-erythronate;4-Phosphoerythronate ⇌ NADH; DPNH; Reduced nicotinamide adenine dinucleotide + H+;Hydron + 2-Oxo-3-hydroxy-4-phosphobutanoate; alpha-Keto-3-hydroxy-4-phosphobutyrate; (3R)-3-Hydroxy-2-oxo-4-phosphonooxybutanoate  (cytoplasm)
   KEGG R04210; MetaNetX MNXR102495

8. phosphoserine aminotransferase (R05085), EC 2.6.1.52
   L-Glutamate; L-Glutamic acid; L-Glutaminic acid; Glutamate + 2-Oxo-3-hydroxy-4-phosphobutanoate; alpha-Keto-3-hydroxy-4-phosphobutyrate; (3R)-3-Hydroxy-2-oxo-4-phosphonooxybutanoate ⇌ 2-Oxoglutarate; Oxoglutaric acid; 2-Ketoglutaric acid; alpha-Ketoglutaric acid + O-Phospho-4-hydroxy-L-threonine; 4-(Phosphonooxy)-threonine; 4-(Phosphonooxy)-L-threonine  (cytoplasm)
   Genes: Q5NLV2 [ZMO1684]
   KEGG R05085; MetaNetX MNXR102169

9. pyridoxamine 5'-phosphate oxidase (R00278), EC 1.4.3.5
   Oxygen; + Pyridoxine phosphate; Pyridoxine 5-phosphate; Pyridoxine 5'-phosphate; Pyridoxol 5'-phosphate → Pyridoxal phosphate; Pyridoxal 5-phosphate; Pyridoxal 5'-phosphate; PLP + Hydrogen peroxide; H2O2; Oxydol  (cytoplasm)
   Genes: Q9RNP3 [ZMO0851]
   KEGG R00278; MetaNetX MNXR102438

Genes: Q9RNP3, Q5NLV2, Q5NL95, Q5NLS8